MTDHP4 (Homo sapiens): relations recorded in Comparative Toxicogenomics Database

MTDHP4 is affected by aristolochic acid A [PMID 33212167].